BioModels BIOMD0000000738: Mouse Iron Distribution - Rich iron diet (No Tracer)

Organism: Mus musculus
Publication: PMID 20704761, PMID 28521769
Annotated as: GO:0055072

Mouse Iron Distribution Dynamics

Dynamic model of iron distribution in mice. This model includes only normal iron with the parameters that fit the data from Lopes et al. 2010 for mice fed a rich iron diet.

This model does not include the radioiron tracer species. It is appropriate to study the properties in conditions where no tracers are used (for example for steady state analysis).
Publication: Modeling the dynamics of mouse iron body distribution: hepcidin is necessary but not sufficient. | Parmar JH, Davis G, Shevchuk H, Mendes P | BMC systems biology , 5/ 2017 , Volume 11 , Issue 1 , pages: 57 , PubMed ID: 28521769 | Center for Quantitative Medicine and Department of Cell Biology, UConn Health, Farmington, CT, 06030, USA. | Iron is an essential element of most living organisms but is a dangerous substance when poorly liganded in solution. The hormone hepcidin regulates the export of iron from tissues to the plasma contributing to iron homeostasis and also restricting its availability to infectious agents. Disruption of iron regulation in mammals leads to disorders such as anemia and hemochromatosis, and contributes to the etiology of several other diseases such as cancer and neurodegenerative diseases. Here we test the hypothesis that hepcidin alone is able to regulate iron distribution in different dietary regimes in the mouse using a computational model of iron distribution calibrated with radioiron tracer data.A model was developed and calibrated to the data from adequate iron diet, which was able to simulate the iron distribution under a low iron diet. However simulation of high iron diet shows considerable deviations from the experimental data. Namely the model predicts more iron in red blood cells and less iron in the liver than what was observed in experiments.These results suggest that hepcidin alone is not sufficient to regulate iron homeostasis in high iron conditions and that other factors are important. The model was able to simulate anemia when hepcidin was increased but was unable to simulate hemochromatosis when hepcidin was suppressed, suggesting that in high iron conditions additional regulatory interactions are important.

Compartments: Duodenum (size 3.84615e-05) BTO:0000365; RBC (size 0.00079) BTO:0000424; Spleen (size 6.73077e-05) BTO:0001281; Liver (size 0.0011619) BTO:0000759; Plasma (size 0.0013) BTO:0000131; RestOfBody (size 0.0196948); BoneMarrow (size 0.000214286) BTO:0000141

Species
- FeDuo [Duodenum]: initial 0.0117591; CHEBI:24875
- FeRBC [RBC]: initial 0.03798; CHEBI:24875
- FeSpleen [Spleen]: initial 0.0039424; CHEBI:24875
- FeLiver [Liver]: initial 0.00200011; CHEBI:24875
- Tf [Plasma]: initial 1.58218e-05; UniProt Q921I1 Tf
- Hepcidin [Plasma]: initial 2.30017e-08; UniProt Q9EQ21 Hamp
- Fe2Tf [Plasma]: initial 1.35248e-05; UniProt Q921I1 Tf; CHEBI:29034
- Fe1Tf [Plasma]: initial 9.35335e-06; UniProt Q921I1 Tf; CHEBI:29034
- NTBI [Plasma]: initial 3.33112e-08; CHEBI:24875
- FeRest [RestOfBody]: initial 0.000286842; CHEBI:24875
- FeOutside [RestOfBody]: initial 0; fixed; CHEBI:24875
- FeBM [BoneMarrow]: initial 0.00303784; CHEBI:24875

Reactions
1. Diet: (nothing) => FeDuo [Duodenum]
   rate = Duodenum * Constant_flux__irreversible(vDiet)
   NCIT:C15222
2. HepcidinSynthesis: (nothing) => Hepcidin [Plasma]
   rate = Plasma * Constant_flux__irreversible(v)
   with v = 2.30942e-08
   NCIT:C61408
3. HepcidinDecay: Hepcidin [Plasma] => (nothing)
   rate = Plasma * k1 * Hepcidin
   with k1 = 0.75616
   NCIT:C75947
4. Duo_NTBI: FeDuo [Duodenum] => NTBI [Plasma]
   modifier: Hepcidin [Plasma] (lowers the rate)
   rate = non_competitive_inhibition(VDuoNTBI, Duodenum, FeDuo, Km, Hepcidin, Ki)
   GO:0006826
5. Fe2Tf_BM: Fe2Tf [Plasma] => 2 FeBM [BoneMarrow] + Tf [Plasma]
   rate = mass_action__dif_compartments__explicit_volume___1(kInBM, Plasma, Fe2Tf)
   GO:0006826
6. RBC_Spleen: FeRBC [RBC] => FeSpleen [Spleen]
   rate = mass_action__dif_compartments__explicit_volume___1(vRBCSpleen, RBC, FeRBC)
   GO:0006826
7. Spleen_NTBI: FeSpleen [Spleen] => NTBI [Plasma]
   modifier: Hepcidin [Plasma] (lowers the rate)
   rate = non_competitive_inhibition(VSpleenNTBI, Spleen, FeSpleen, Km, Hepcidin, Ki)
   GO:0006826
8. Liver_NTBI: FeLiver [Liver] => NTBI [Plasma]
   modifier: Hepcidin [Plasma] (lowers the rate)
   rate = non_competitive_inhibition(VLiverNTBI, Liver, FeLiver, Km, Hepcidin, Ki)
   GO:0006826
9. NTBI_Fe1Tf: NTBI [Plasma] + Tf [Plasma] => Fe1Tf [Plasma]
   rate = Plasma * kNTBI_Fe1Tf * NTBI * Tf
   GO:0005488
10. DuoLoss: FeDuo [Duodenum] => FeOutside [RestOfBody]
   rate = mass_action__dif_compartments__explicit_volume___1(kDuoLoss, Duodenum, FeDuo)
   NCIT:C25559
11. Fe2Tf_Liver: Fe2Tf [Plasma] => 2 FeLiver [Liver] + Tf [Plasma]
   rate = mass_action__dif_compartments__explicit_volume___1(kInLiver, Plasma, Fe2Tf)
   GO:0006826
12. Fe2Tf_Rest: Fe2Tf [Plasma] => 2 FeRest [RestOfBody] + Tf [Plasma]
   rate = mass_action__dif_compartments__explicit_volume___1(kInRest, Plasma, Fe2Tf)
   GO:0006826
13. RestLoss: FeRest [RestOfBody] => FeOutside [RestOfBody]
   rate = RestOfBody * kRestLoss * FeRest
   NCIT:C25559
14. Fe2Tf_Duo: Fe2Tf [Plasma] => 2 FeDuo [Duodenum] + Tf [Plasma]
   rate = mass_action__dif_compartments__explicit_volume___1(kInDuo, Plasma, Fe2Tf)
   GO:0006826
15. Rest_NTBI: FeRest [RestOfBody] => NTBI [Plasma]
   modifier: Hepcidin [Plasma] (lowers the rate)
   rate = non_competitive_inhibition(VRestNTBI, RestOfBody, FeRest, Km, Hepcidin, Ki)
   GO:0006826
16. Fe1Tf_Fe2Tf: Fe1Tf [Plasma] + NTBI [Plasma] => Fe2Tf [Plasma]
   rate = Plasma * kFe1Tf_Fe2Tf * Fe1Tf * NTBI
   GO:0005488
17. Fe1Tf_Liver: Fe1Tf [Plasma] => FeLiver [Liver] + Tf [Plasma]
   rate = mass_action__dif_compartments__explicit_volume___1(kInLiver, Plasma, Fe1Tf)
   GO:0006826
18. Fe1Tf_BM: Fe1Tf [Plasma] => FeBM [BoneMarrow] + Tf [Plasma]
   rate = mass_action__dif_compartments__explicit_volume___1(kInBM, Plasma, Fe1Tf)
   GO:0006826
19. Fe1Tf_Rest: Fe1Tf [Plasma] => FeRest [RestOfBody] + Tf [Plasma]
   rate = mass_action__dif_compartments__explicit_volume___1(kInRest, Plasma, Fe1Tf)
   GO:0006826
20. Fe1Tf_Duo: Fe1Tf [Plasma] => FeDuo [Duodenum] + Tf [Plasma]
   rate = mass_action__dif_compartments__explicit_volume___1(kInDuo, Plasma, Fe1Tf)
   GO:0006826
21. BM_RBC: FeBM [BoneMarrow] => FeRBC [RBC]
   rate = mass_action__dif_compartments__explicit_volume___1(kInRBC, BoneMarrow, FeBM)
   GO:0006826
22. BM_Spleen: FeBM [BoneMarrow] => FeSpleen [Spleen]
   rate = mass_action__dif_compartments__explicit_volume___1(kBMSpleen, BoneMarrow, FeBM)
   GO:0006826

Rules and equations
- Total_Fe__particle = FeDuo * Avogadro * Duodenum + FeLiver * Avogadro * Liver + FeSpleen * Avogadro * Spleen + FeRBC * Avogadro * RBC + FeRest * Avogadro * RestOfBody + 2 * Fe2Tf * Avogadro * Plasma + Fe1Tf * Avogadro * Plasma + NTBI * Avogadro * Plasma + FeBM * Avogadro * BoneMarrow
- Total_Fe__conc = (FeDuo * Avogadro * Duodenum + FeLiver * Avogadro * Liver + FeSpleen * Avogadro * Spleen + FeRBC * Avogadro * RBC + FeRest * Avogadro * RestOfBody + 2 * Fe2Tf * Avogadro * Plasma + Fe1Tf * Avogadro * Plasma + NTBI * Avogadro * Plasma + FeBM * Avogadro * BoneMarrow) / (ModelValue_57_0 * (Duodenum + Liver + Plasma + RBC + RestOfBody + Spleen))
- FePlasma__particle = 2 * Fe2Tf * Avogadro * Plasma + Fe1Tf * Avogadro * Plasma + NTBI * Avogadro * Plasma
- Total_Fe__g = Total_Fe__particle * 55.845 / ModelValue_57_0
- Total_Tf__particle = Tf * Avogadro * Plasma + Fe1Tf * Avogadro * Plasma + Fe2Tf * Avogadro * Plasma
- Total_Tf__conc = Total_Tf__particle / (ModelValue_57_0 * Plasma)
- Total_Tf__mg_ml = Total_Tf__conc * 80
- FePlasma_conc = FePlasma__particle / (Plasma * ModelValue_57_0)
- TfSaturation = 100 * (2 * Fe2Tf * Avogadro * Plasma + Fe1Tf * Avogadro * Plasma) / (2 * (Tf * Avogadro * Plasma + Fe2Tf * Avogadro * Plasma + Fe1Tf * Avogadro * Plasma))

Functions
- Constant_flux__irreversible(v) = v
- mass_action__dif_compartments__explicit_volume___1(k, VolCompart, Substrate) = k * Substrate * VolCompart
- non_competitive_inhibition(v, volume, substrate, Km, noncompet_inhib, Ki) = v * volume * substrate / ((Km + substrate) * (1 + noncompet_inhib / Ki))

Parameters
kNTBI_Fe1Tf = 1.08432e+09; kInDuo = 0.0689984; kInLiver = 2.97791; kInRBC = 1.08448; kInRest = 6.16356; Km = 0.0159421; Ki = 1e-09; kFe1Tf_Fe2Tf = 1.08432e+09; VDuoNTBI = 0.200242; VLiverNTBI = 0.0261148; VSpleenNTBI = 1.3422; VRestNTBI = 0.0109451
kDuoLoss = 0.0270113; vRBCSpleen = 0.0235286; kRestLoss = 0.0235332; kInBM = 15.7691; kBMSpleen = 0.061903; vDiet = 0.00415624; quantity_to_number_factor (quantity to number factor) = 6.02214e+23; Avogadro = 6.02214e+23; ModelValue_57_0 (Initial for Avogadro) = 6.02214e+23

Initial assignments
- ModelValue_57_0 = Avogadro